4,4'-dihydroxybiphenyl
Homo sapiens, Comparative Toxicogenomics Database, MeSH C027439

4,4'-dihydroxybiphenyl binds to protein:
- AR, ESR1 (PMID 12161000)
